# peptidoglycan lytic transglycosylase D
KEGG ortholog K08307
Symbol: mltD, dniR
EC: 4.2.2.29

Functional classification:
KEGG Orthology (KO) > Brite Hierarchies > Protein families: metabolism > Peptidoglycan biosynthesis and degradation proteins
Enzymes > 4. Lyases > 4.2  Carbon-oxygen lyases > 4.2.2  Acting on polysaccharides > 4.2.2.29  peptidoglycan lytic transglycosylase
Peptidoglycan biosynthesis and degradation proteins > Peptidoglycan biosynthesis and degradation > Lytic transglycosylase

Genes in model organisms:
Escherichia coli K-12 MG1655: mltD
Pseudomonas aeruginosa PAO1: mltD

Cross-references:
COG: COG0741
GO: 0008933

References:
Kajie S et al. Molecular cloning and DNA sequence of dniR, a gene affecting anaerobic expression of the Escherichia coli hexaheme nitrite reductase. FEMS Microbiol Lett 67:205-11 (1991) PMID:1663890
Heidrich C et al. Effects of multiple deletions of murein hydrolases on viability, septum cleavage, and sensitivity to large toxic molecules in Escherichia coli. J Bacteriol 184:6093-9 (2002) doi:10.1128/JB.184.22.6093-6099.2002
